Olfr593 (MGI:MGI:3030427)
Organism: Mus musculus
Type: Gene Ontology causal activity model

Annotated activities:
- Or52s1 acts causally upstream of or within sensory perception of smell [PMID 14611657]
- Or52s1 acts causally upstream of or within G protein-coupled receptor signaling pathway [PMID 14611657]
- Or52s1 has olfactory receptor activity [PMID 14611657]
Other statements:
- Or52s1 (located in membrane) [PMID 14611657]